MNXR131784: 2-hydroxymuconate-6-semialdehyde hydrolase

Reaction: Unknown = Catechol ring-fission product + H2O
Not balanced or not checked.
EC numbers: 3.7.1.9 (2-hydroxymuconate-6-semialdehyde hydrolase)

The same reaction in each source database:
- SABIO-RK 13143: H2O + Catechol ring-fission product = Unknown
